Regulated operon: ypvA
Organism: Bacillus subtilis 168
Source: DBTBS 4.1

Genes
Genes Synonyms Direction Genome position Function COG ID
ypvA
- 2327488..2329413 COG1199KL

Operon evidence: Genome analysis
Reference: Genbank L47838
Comments: This gene is referred to as ypuA in the Genbank file

Promoters

No Data

Terminator

Terminator sequence Absolute position Position from stop codon Free energy [kcal/mol] Downstream of
AAAAAGCTGACGATCGTTCGTCAGCTTTTTTATTTGTCAG
     >>>>>>>>    <<<<<<<<
2327459..2327478
10..29
-14.4
ypvA
